Pathway figure: Roles of the NFKB-mediated inflammatory pathway in cellular transformation and in cancer cell survival, proliferation, invasion, angiogenesis, and metastasis
Paper: Targeting Inflammatory Pathways by Triterpenoids for Prevention and Treatment of Cancer. Vivek R. Yadav, et al. Toxins (Basel). 2010 Oct;2(10):2428-2466. PMC3153165, F1
Automatic matches of the figure's words to Homo sapiens gene names (unchecked): XIAP, CCND1, TNF, MT-CO2, MMP9, ICAM1, CXCR4, VCAM1

Caption: Roles of the NF-κB-mediated inflammatory pathway in cellular transformation and in cancer cell survival, proliferation, invasion, angiogenesis, and metastasis.
